Wnt signaling pathway
Mus musculus pathway, WikiPathways WP539
Classified as: Wnt signaling pathway

Wnt family of proteins are a large family of cysteine-rich secreted glycoproteins that regulate cell-cell interactions. They bind to members of the Frizzled family of 7 transmembrane receptors. Binding of Wnt to its receptors leads to activation of at least 3 distinct pathways: i) the canonical beta catenin pathway, ii) the planar cell polarity pathway, and, iii) the calcium pathway. In the canonical beta catenin pathway, binding of Wnt to its receptors leads to stabilization of beta catenin in the cytosol followed by its translocation into the nucleus where it activates the transcription factor Tcf/Lef leading to upregulation of target genes. The non canonical planar cell polarity pathway involves activation of Dishevelled, small G proteins (Rho/Rac) and JNK. The non canonical calcium pathway involves activation of calcium sensitive kinases, PKC and CAMKII by Dishevelled. The Wnt signaling pathway is similar to the Hedgehog pathway in many respects. Abnormalities in the Wnt signaling pathway are associated with a large variety of human malignancies including tumors of breast, colon, pancreas, liver and bone.

Source: NetPath

'''Additional comments:'''
This cancer signaling pathway is available at Cancer Cell Map and NetPath and is part of a collaborative project between the Computational Biology Center at Memorial Sloan-Kettering Cancer Center, PandeyLab at Johns Hopkins University and Institute of Bioinformatics. If you use this pathway, please cite the Cancer Cell Map and NetPath websites until the pathway is published.

How the pathway is wired (the order is not curated; it follows the arrows of the diagram):
1. Lrp6 -> Dkk1
2. Lrp6 -> Axin1
3. Dkk1 -> Lrp5
4. Lrp5 is linked to Lrp5
5. Lrp5 -> Dkk1
6. Lrp5 -> Axin1
7. Axin1 -> Axin1
8. Axin1 -> Axin1 (dashed line)
9. Fzd2 -> Dlgh4 (Dlg4)
10. Fzd7 -> Dlgh1 (Dlg1)
11. Fzd7 -> Magi3
12. Magi3 -> Ltap (Vangl2)
13. Fzd4 -> Fzd4 (dashed line)
14. D is linked to Lrp6
15. D is linked to D
16. CY->PM is linked to D
17. CY->PM -> Axin1
18. Frat2 -> Gsk3b
19. Gsk3b -> Ctnnb1
20. Ctnnb1 -> Apc
21. Apc -> Apc (dashed line)
22. Apc -> Tcfap2a (Tfap2a)
23. Frat1 is linked to CY->PM
24. CY->PM -> Dvl1
25. Dvl1 -> Dvl1 (dashed line)
26. Dvl1 -> Dvl2
27. Dvl2 -> Dvl2 (dashed line)
28. Dvl2 -> Arrb2
29. Dvl2 -> Rac1
30. Arrb2 -> Arrb2 (dashed line)
31. Rac1 -> Dvl1
32. Rac1 is linked to Mapk9
33. Dvl1 -> Dvl1
34. Dvl1 -> Rac1
35. Mapk9 -> Mapk8
36. Mapk8 -> Pax2
37. Mapk8 -> Runx2
38. Mapk8 -> Jun
39. Gsk3b -> Apc
40. Gsk3b -> Axin1
41. Gsk3b -> Axin2
42. Axin2 -> Apc
43. Axin2 -> Ctnnb1
44. Ctnnb1 -> Lef1
45. Ctnnb1 -> Ctnnb1 (dashed line)
46. Dvl3 -> Dab2
47. Csnk1e -> Apc
48. Csnk1e -> Dvl1
49. Csnk1e -> Axin2
50. Csnk1e -> Ctnnb1
51. D -> Rac1
52. Prkca -> Dvl2
53. Nkd1 -> Dvl3
54. Nkd1 -> Ctnnb1
55. Prkcb1 -> Dvl2
56. PRKCG -> Dvl2
57. Crybb2 is linked to Ppp2ca
58. Csnk2a1 is linked to Mapk9
59. Csnk2a1 -> Runx2
60. Rhoa -> Daam1
61. Cdc25c -> Cdc2a (Cdk1)
62. Pin1 -> Ruvbl1
63. Ruvbl1 -> Tbp
64. Nlk -> Lef1
65. Nlk -> Tcf4
66. Nlk -> Nlk
67. Nlk -> Myb
68. Nlk -> HIPK2
69. HIPK2 -> Nlk
70. HIPK2 -> Myb
71. Ep300 -> Ctnnb1
72. Lrp1 -> Fzd1
73. Fzd1 -> Lrp6
74. Fzd1 -> Dlgh1 (Dlg1)
75. Fzd1 -> Dlgh2 (Dlg2)
76. Fzd9 is linked to D
77. D -> CY->PM
78. Jup -> Apc
79. Apc -> Ctnnb1
80. Camk2g -> Map3k7
81. Map3k7 -> Map3k7 (dashed line)
82. Map3k7 -> Map3k7
83. Map3k7 -> HIPK2
84. Camk2d -> Map3k7
85. D -> Mapk9
86. Mapk8ip1 -> Mapk8
87. Cdc2a (Cdk1) -> Cdc2a (Cdk1) (dashed line)
88. Senp2 -> Tcf4
89. Pias4 -> Tcf4
90. Ctbp2 -> Sumo1
91. Ctbp2 -> Tcf4
92. Sumo1 -> Tcf4
93. Ctbp1 -> Tcf4
94. Camk2a is linked to Camk2a

Also drawn, without a connecting line: Akt1; Camk2b; Btrc; Csnk2a2; Csnk2b; Smad3; Smad4

Members (110): Sumo1, Wnt2, Magi3, Fhl2, Tbp, Vangl2, Apc, Fzd2, Mark2, Bcl9, Wnt3, Ctnnb1, Csnk1a1, Dvl2, Dvl1, Fzd6, Mapk8, Dlg2, Axin1, Gm11971, Fzd9, Pin1, Camk2a, Arrb1, Mapk1, Wnt5a, Fzd1, Sall1, Wnt1, Frat2, Dlg4, Akt1, Lef1, Nkd1, Csnk1e, Mapk3, Mapk8ip1, Daam1, Csnk1d, Smad3, Ctbp2, Mapk9, Rhoa, Nlk, Ror2, Sfrp2, Sox1, Rac1, Sfrp1, Ccnd1, Fzd5, Arrb2, Cdk1, Dab2, Wnt4, Ankrd6, Gsk3b, Dkk1, Myb, Csnk2a1, Brd7, Lrp5, Fzd4, Cxxc4, Sox9, Cdc25c, Runx2, Btrc, Pax2, Tcf4, Lrp1, Cdh1, Map3k7, Ruvbl1, Camk2d, Pias4, Lrp6, Cul1, Senp2, Csnk2a2, Fzd7, Wnt3a, Jup, Smad4, Wnt7a, Fzd8, Hipk2, Prkcg, Camk2b, Crybb2, Prkcb, Dlg1, Nr5a1, Jun, Tfap2a, Ctnnbip1, Prkca, Csnk2b, Ep300, Ctbp1, Frat1, Skp1, Raf1, Camk2g, Axin2, Tax1bp3, Tcf3, Dvl3, Map1b, Ppp2ca

Diagram labels: PM->CY; Accession Number: NetPath 8; cellmap:8; CY->PM; Receptor; Ligand; Gene Symbol; Molecule in the pathway; Proteins in a complex interaction; Enzyme Complex; Molecular Association; (Protein-protein interaction); Reaction through unknowm mechanisms/molecules; Autophosphorylation; Acetylation; Deacetylation; Glycosylation; Methylation; Demethylation; Palmitoylation; Phosphorylation; Dephosphorylation; CY->NU; Proteolytic cleavage; Sumoylation; NU->CY; Desumoylation; Ubiquitination; Deubiquitination; Activation; Inhibition; Complex formation; Recruitment; Control; Translocation; Cytoplasm; Extracellular; Endosome; Endoplasmic reticulum; Golgi apparatus; Mitochondrion; Nucleus; Plasma membrane